Organism: Homo sapiens
Source: Surfaceome, subclasses

Members (9):
1. SLC12A1, SLC12A2, SLC12A3, SLC12A4, SLC12A5, SLC12A6, SLC12A7, SLC12A8, SLC12A9

Category: APC;SLC;SLC12